FZD4: pathway-derived functional interactions
Reactome functional interaction network. Organism: Homo sapiens.

- FZD4 acts on [catalysis, same complex, shared input] DVL2.
- FZD4 acts on [catalysis, shared input] RPS27A, UBA52, UBB, UBC.
- FZD4 acts on [catalysis] CTNNB1, DVL1, DVL3.
- FZD4 is acted on by [catalysis] USP8.
- FZD4 is functionally linked, without direction, to [same complex, shared input] AAK1, ACTR2, ACTR3, AMPH, AP2A1, AP2A2, AP2B1, AP2M1, AP2S1, ARPC1A, ARPC2, ARPC3, ARPC4, ARPC5, ARRB1, ARRB2, BIN1, CLTA, CLTB, CLTC, CLTCL1, CTTN, DNAJC6, DNM2, FCHO1, FCHO2, FNBP1, FNBP1L, GAK, GAPVD1, GNAO1, GNAT2, GNB1, GNG2, HIP1, HIP1R, HSPA8, ITSN1, LRP5, LRP6, NECAP1, OCRL, PACSIN2, PIK3C2A, RAB5A, REPS1, RNF43, SGIP1, SH3GL2, SNX9, SYNJ1, SYNJ2, TRIP10, WASL, WNT1, WNT10A, WNT10B, WNT11, WNT16, WNT2, WNT2B, WNT3, WNT3A, WNT4, WNT5A, WNT5B, WNT6, WNT7A, WNT7B, WNT8A, WNT8B, WNT9A, WNT9B, ZNRF3.
- FZD4 is functionally linked, without direction, to [shared input] ROR2.
- FZD4 is inhibited by (-) [inhibition, same complex, shared input] EPS15.
- FZD4 is inhibited by (-) [inhibition] EPN1, EPN2, UBQLN2.